Kinetic measurements of one enzymatic reaction
Salmonella typhimurium: cysteine synthase (EC 2.5.1.47).
  - forward direction; rate law Competitive product inhibition; recombinant; pH 7, 25 °C; Ki(HCl) 0.043 ± 0.005 M, Km(3-Chloro-L-alanine) 0.0005 ± 7e-05 M, kcat 2 ± 0.1 s^-1
  - forward direction; rate law Noncompetitive product inhibition; recombinant; pH 7, 25 °C; kcat 2 ± 0.1 s^-1, Ki(HCl) 0.061 ± 0.019 M, Ki(HCl) 0.335 ± 0.03 M, Km(Hydrogen sulfide) 5e-07 ± 1e-07 M
Salmonella typhimurium: cysteine synthase (EC 2.5.1.47), cysK (P0A1E3). Source: Kinetic mechanisms of the A and B isozymes of O-acetylserine sulfhydrylase from Salmonella typhimurium LT-2 using the natural and alternative reactants (PMID 8518286).
  - forward direction; inhibited by Thiocyanate; rate law Uncompetitive inhibition; recombinant; pH 7, 25 °C; kcat 2 ± 0.1 s^-1, Km(3-Chloro-L-alanine) 0.0005 ± 7e-05 M, concentration(Hydrogen sulfide) 5e-06 M, Ki(Thiocyanate) 0.0049 ± 0.0002 M
  - forward direction; inhibited by Thiocyanate; rate law Competitive inhibition; recombinant; pH 7, 25 °C; Ki(Thiocyanate) 0.0011 ± 0.0003 M, kcat 2 ± 0.1 s^-1, Km(Hydrogen sulfide) 5e-07 ± 1e-07 M, concentration(3-Chloro-L-alanine) 0.002 M
  - forward direction; rate law Ping Pong Bi Bi with competitive substrate inhibition for both substrates; recombinant; kcat/Km(3-Chloro-L-alanine) 3700 ± 600 M^-1 s^-1, Km(3-Chloro-L-alanine) 0.0005 ± 7e-05 M, Km(Hydrogen sulfide) 5e-07 ± 1e-07 M, kcat 2 ± 0.1 s^-1, kcat/Km(Hydrogen sulfide) 3.9e+06 ± 2e+05 M^-1 s^-1
Salmonella typhimurium: cysteine synthase (EC 2.5.1.47), cysM (P29848). Source: Kinetic mechanisms of the A and B isozymes of O-acetylserine sulfhydrylase from Salmonella typhimurium LT-2 using the natural and alternative reactants (PMID 8518286).
  - forward direction; rate law Ping Pong Bi Bi with competitive substrate inhibition for both substrates; recombinant; kcat/Km(Hydrogen sulfide) 1.8e+06 ± 3e+05 M^-1 s^-1, Km(3-Chloro-L-alanine) 0.0022 ± 0.0004 M, kcat 22 ± 4 s^-1, Km(Hydrogen sulfide) 1.2e-05 ± 2e-06 M, kcat/Km(3-Chloro-L-alanine) 1e+04 ± 2000 M^-1 s^-1
Spinacia oleracea: cysteine synthase (EC 2.5.1.47), CYSK (P32260). Source: Cysteine synthase (O-acetylserine (thiol) lyase) substrate specificities classify the mitochondrial isoform as a cyanoalanine synthase (PMID 10948226).
  - forward direction; tissue leaf; rate law Hill Cooperativity; pH 8, 26 °C; Vmax 2.717e-11 mol/s, concentration(Hydrogen sulfide) 1.8e-05 to 0.003 M, Hill constant(Hydrogen sulfide) 0.472 ± 0.01, Km(Hydrogen sulfide) 1.8e-05 M, Hill coefficient(Hydrogen sulfide) 0.377 ± 0.019, Km(Hydrogen sulfide) 0.000791 M, concentration(3-Chloro-L-alanine) 0.002 M, Vmax 1.65e-11 mol/s
  - forward direction; tissue leaf; rate law Hill Cooperativity; pH 9.8, 26 °C; Vmax 1.525e-11 mol/s, Hill constant(Hydrogen sulfide) 0.246 ± 0.003, Km(Hydrogen sulfide) 0.000335 M, Vmax 2.123e-11 mol/s, Hill coefficient(Hydrogen sulfide) 0.47 ± 0.009, Km(Hydrogen sulfide) 3.5e-06 M
  - forward direction; tissue leaf; rate law Substrate inhibition; pH 8, 26 °C; concentration(3-Chloro-L-alanine) 0 to 0.04 M, concentration(unknown compound) 0.01 to 0.02 mg/ml, Ki(3-Chloro-L-alanine) 0.005546 ± 0.000495 M, concentration(Hydrogen sulfide) 0.003 M, Km(3-Chloro-L-alanine) 0.000785 ± 1.6e-05 M
  - forward direction; tissue leaf; rate law Michaelis-Menten; pH 9.8, 26 °C; Km(3-Chloro-L-alanine) 0.0008 ± 5.6e-05 M, concentration(3-Chloro-L-alanine) 0 to 0.005 M, concentration(unknown compound) 0.01 to 0.02 mg/ml, concentration(Hydrogen sulfide) 0.003 M
Spinacia oleracea: cysteine synthase (EC 2.5.1.47), Q00834. Source: Cysteine synthase (O-acetylserine (thiol) lyase) substrate specificities classify the mitochondrial isoform as a cyanoalanine synthase (PMID 10948226).
  - forward direction; tissue leaf; rate law Hill Cooperativity; pH 8, 26 °C; Vmax 2.053e-11 mol/s, concentration(3-Chloro-L-alanine) 0.002 M, Hill constant(Hydrogen sulfide) 0.871 ± 0.008, concentration(Hydrogen sulfide) 1.8e-05 to 0.003 M, Vmax 9.517e-12 mol/s, Km(Hydrogen sulfide) 2.9e-05 M, Hill coefficient(Hydrogen sulfide) 0.438 ± 0.009, Km(Hydrogen sulfide) 0.000956 M
  - forward direction; tissue leaf; rate law Hill Cooperativity; pH 9.8, 26 °C; Vmax 1.045e-11 mol/s, Km(Hydrogen sulfide) 0.000215 M, Km(Hydrogen sulfide) 8.9e-06 M, Vmax 1.415e-11 mol/s, Hill constant(Hydrogen sulfide) 0.48 ± 0.004, Hill coefficient(Hydrogen sulfide) 0.285 ± 0.008
  - forward direction; tissue leaf; rate law Substrate inhibition; pH 8, 26 °C; concentration(Hydrogen sulfide) 0.003 M, Ki(3-Chloro-L-alanine) 0.07092 ± 0.01782 M, concentration(3-Chloro-L-alanine) 0 to 0.04 M, Km(3-Chloro-L-alanine) 0.001053 ± 9.4e-05 M, concentration(unknown compound) 0.01 to 0.02 mg/ml
  - forward direction; tissue leaf; rate law Michaelis-Menten; pH 9.8, 26 °C; concentration(Hydrogen sulfide) 0.003 M, Km(3-Chloro-L-alanine) 0.001135 ± 6.6e-05 M, concentration(unknown compound) 0.01 to 0.02 mg/ml, concentration(3-Chloro-L-alanine) 0 to 0.005 M
Spinacia oleracea: cysteine synthase (EC 2.5.1.47), CYSC (Q43153). Source: Cysteine synthase (O-acetylserine (thiol) lyase) substrate specificities classify the mitochondrial isoform as a cyanoalanine synthase (PMID 10948226).
  - forward direction; tissue leaf; rate law Hill Cooperativity; pH 8, 26 °C; Km(Hydrogen sulfide) 0.00052 M, concentration(3-Chloro-L-alanine) 0.002 M, Hill coefficient(Hydrogen sulfide) 1.096 ± 0.014, Hill constant(Hydrogen sulfide) 0.478 ± 0.023, concentration(Hydrogen sulfide) 1.8e-05 to 0.003 M, Vmax 3.742e-11 mol/s, Km(Hydrogen sulfide) 0.000792 M, Vmax 2.95e-11 mol/s
  - forward direction; tissue leaf; rate law Michaelis-Menten; pH 9.8, 26 °C; Vmax 5.502e-11 mol/s, Hill coefficient(Hydrogen sulfide) 0.949 ± 0.008, Km(Hydrogen sulfide) 0.000428 M, Hill constant(Hydrogen sulfide) 0.534 ± 0.019
  - forward direction; tissue leaf; rate law Substrate inhibition; pH 8, 26 °C; concentration(Hydrogen sulfide) 0.003 M, concentration(3-Chloro-L-alanine) 0 to 0.04 M, concentration(unknown compound) 0.01 to 0.02 mg/ml, Km(3-Chloro-L-alanine) 0.000595 ± 3.6e-05 M, Ki(3-Chloro-L-alanine) 0.0069 ± 0.001245 M
  - forward direction; tissue leaf; rate law Michaelis-Menten; pH 9.8, 26 °C; concentration(3-Chloro-L-alanine) 0 to 0.005 M, concentration(Hydrogen sulfide) 0.003 M, concentration(unknown compound) 0.01 to 0.02 mg/ml, Km(3-Chloro-L-alanine) 0.000464 ± 1.5e-05 M

Reaction: Hydrogen sulfide + 3-Chloro-L-alanine <-> L-Cysteine + HCl (SABIO-RK)